# nuclear body protein Sp100
KEGG ortholog K15413
Symbol: SP100

## Pathways
Herpes simplex virus 1 infection (map05168)
Viral carcinogenesis (map05203)

## Functional classification
KEGG Orthology (KO) > Brite Hierarchies > Protein families: genetic information processing > Transcription factors
Transcription factors > Eukaryotic type > beta-Scaffold factors with minor groove contacts > SAND domain-containing proteins

## Genes in model organisms
Homo sapiens (human): SP100
Mus musculus (house mouse): Sp100

## References
Everett RD and Chelbi-Alix MK. PML and PML nuclear bodies: implications in antiviral defence. Biochimie 89:819-30 (2007) doi:10.1016/j.biochi.2007.01.004
Szostecki C et al. Isolation and characterization of cDNA encoding a human nuclear antigen predominantly recognized by autoantibodies from patients with primary biliary cirrhosis. J Immunol 145:4338-47 (1990) PMID:2258622
